TrpR - Enterobacteriales
Enterobacteriales, RegPrecise 3

Biological process: Tryptophan biosynthesis
Effector: Tryptophan
Regulator family: TrpR
Regulator type: Transcription factor
Regulation mode: repressor
Genomes: Salmonella typhimurium LT2 (11 genes); Yersinia pestis KIM (3 genes); Erwinia carotovora subsp. atroseptica SCRI1043 (7 genes); Photorhabdus luminescens subsp. laumondii TTO1 (7 genes); Klebsiella pneumoniae subsp. pneumoniae MGH 78578 (8 genes); Citrobacter koseri ATCC BAA-895 (11 genes); Serratia proteamaculans 568 (8 genes); Enterobacter sp. 638 (11 genes); Edwardsiella tarda EIB202 (9 genes); Escherichia coli str. K-12 substr. MG1655 (11 genes); Proteus mirabilis HI4320 (7 genes); Erwinia amylovora ATCC 49946 (8 genes)
Most common sites: CGAACTAGTTAACTAGTACG, TGTACTCGTGTACTGGTACA, CGAACCAGTTAACTAGTACA, TGTACTAGTTAAATAGTATG, TGTACTCGTGTAACAGTACA, TGTACTAGTTAGATGATATG

Regulated gene orthologs, most conserved first:
- trpE (Anthranilate synthase, aminase component (EC 4.1.3.27)): 12 of 12 genomes (STM1723, y2051, ECA2296, plu2462, KPN_01257, CKO_01340, Spro_2667, Ent638_2204, ETAE_1535, b1264, PMI1343, EAM_1877)
- trpR (Trp operon repressor): 12 of 12 genomes (STM4583, y3726, ECA3899, plu0557, KPN_04848, CKO_03393, Spro_0676, Ent638_0554, ETAE_0543, b4393, PMI3714, EAM_0634)
- trpD (Anthranilate synthase, amidotransferase component (EC 4.1.3.27) / Anthranilate phosphoribosyltransferase (EC 2.4.2.18)): 11 of 12 genomes (STM1724, ECA2297, plu2463, KPN_01256, CKO_01339, Spro_2668, Ent638_2205, ETAE_1534, b1263, PMI1344, EAM_1878)
- trpC (Indole-3-glycerol phosphate synthase (EC 4.1.1.48) / Phosphoribosylanthranilate isomerase (EC 5.3.1.24)): 11 of 12 genomes (STM1725, ECA2299, plu2465, KPN_01255, CKO_01338, Spro_2670, Ent638_2206, ETAE_1532, b1262, PMI1346, EAM_1880)
- trpB (Tryptophan synthase beta chain (EC 4.2.1.20)): 11 of 12 genomes (STM1726, ECA2300, plu2466, KPN_01254, CKO_01337, Spro_2671, Ent638_2207, ETAE_1531, b1261, PMI1347, EAM_1881)
- trpA (Tryptophan synthase alpha chain (EC 4.2.1.20)): 11 of 12 genomes (STM1727, ECA2301, plu2467, KPN_01253, CKO_01336, Spro_2672, Ent638_2208, ETAE_1530, b1260, PMI1348, EAM_1882)
- mtr (Tryptophan-specific transport protein): 9 of 12 genomes (STM3279, y2900, KPN_03569, CKO_04558, Spro_3236, Ent638_3598, ETAE_2287, b3161, EAM_1150)
- aroH (2-keto-3-deoxy-D-arabino-heptulosonate-7-phosphate synthase (EC 2.5.1.54)): 6 of 12 genomes (STM1347, KPN_02162, CKO_01728, Ent638_1743, ETAE_1792, b1704)
- aroL (Shikimate kinase III (EC 2.7.1.71)): 4 of 12 genomes (STM0388, CKO_02783, Ent638_0859, b0388)
- yaiA (putative cytoplasmic protein): 4 of 12 genomes (STM0389, CKO_02782, Ent638_0860, b0389)
- aroM (AroM family protein): 4 of 12 genomes (STM0390, CKO_02781, Ent638_0861, b0390)
